(3R,6R)-3-hydroxy-10'-apo-alpha-carotenal + O2 = (3R,6R)-hydroxy-alpha-ionone + 4,9-dimethyldodeca-2,4,6,8,10-pentaenedial
Rhea reaction RHEA:68436

Left side:
- (3R,6R)-3-hydroxy-10'-apo-alpha-carotenal [(3R,6R)-3-hydroxy-10'-apo-α-carotenal]: CHEBI:177903; formula C27H36O2, charge 0; SMILES CC1=C[C@H](O)CC(C)(C)[C@H]1/C=C/C(C)=C/C=C/C(C)=C/C=C/C=C(C)/C=C/C=O
- O2 [dioxygen]: CHEBI:15379; formula O2, charge 0; SMILES O=O
Right side:
- (3R,6R)-hydroxy-alpha-ionone [(3R,6R)-hydroxy-α-ionone]: CHEBI:177904; formula C13H20O2, charge 0; SMILES CC(=O)/C=C/[C@H]1C(C)=C[C@H](O)CC1(C)C
- 4,9-dimethyldodeca-2,4,6,8,10-pentaenedial: CHEBI:53171; formula C14H16O2, charge 0; SMILES CC(/C=C/C=O)=C\C=C\C=C(C)\C=C\C=O
Reaction SMILES (left to right): [H]C(=O)/C=C/C(C)=C/C=C/C=C(C)/C=C/C=C(C)/C=C/[C@H]1C(C)=C[C@H](O)CC1(C)C.O=O>>CC(=O)/C=C/[C@H]1C(C)=C[C@H](O)CC1(C)C.[H]C(=O)/C=C/C(C)=C/C=C/C=C(C)/C=C/C([H])=O
Status: approved, chemically balanced.

Enzymes curated in Swiss-Prot (5 proteins, 5 organisms):
- Mus musculus (Mouse): Bco2, Carotenoid-cleaving dioxygenase, mitochondrial (Q99NF1; physiological direction left-to-right; experimental; PMID:21106934)
- Mustela putorius furo (European domestic ferret) (Mustela furo): BCO2, Carotenoid-cleaving dioxygenase, mitochondrial (Q6QT07; physiological direction left-to-right; experimental; PMID:21081106)
- Homo sapiens (Human): BCO2, Carotenoid-cleaving dioxygenase, mitochondrial (Q9BYV7; physiological direction left-to-right; by similarity)
- Macaca fascicularis (Crab-eating macaque) (Cynomolgus monkey): BCO2, Carotenoid-cleaving dioxygenase, mitochondrial (Q8HXG8; physiological direction left-to-right; by similarity)
- Pongo abelii (Sumatran orangutan) (Pongo pygmaeus abelii): BCO2, Carotenoid-cleaving dioxygenase, mitochondrial (Q5RF16; physiological direction left-to-right; by similarity)

Literature: PMID:21106934, PMID:21081106
